Reaction: D-glucose (MNXM1364061) + avenacin A-2 (MNXM1368265) = des-acyl avenacin A (MNXM146544) + benzoyl-beta-D-glucoside (MNXM16237)
Mass and charge balanced.
Compounds:
- D-glucose (MNXM1364061; chebi:4167), C6H12O6, charge 0, SMILES OC[C@H]1OC(O)[C@H](O)[C@@H](O)[C@@H]1O
- avenacin A-2 (MNXM1368265; seedM:cpd34891), C54H80O21, charge 0, SMILES C[C@]1(CO)[C@@H]2CC[C@]3(C)[C@H](C[C@H]4O[C@]45[C@H]4C[C@@](C)(C=O)[C@@H](OC(=O)C6=CC=CC=C6)C[C@]4(C)[C@@H](O)C[C@]53C)[C@@]2(C)CC[C@@H]1O[C@@H]1OC[C@H](O[C@@H]2O[C@H](CO)[C@@H](O)[C@H](O)[C@H]2O)[C@H](O)[C@H]1O[C@@H]1O[C@H](CO)[C@@H](O)[C@H](O)[C@H]1O
- des-acyl avenacin A (MNXM146544; metacycM:CPD-16623), C47H76O20, charge 0, SMILES C[C@]1(CO)[C@@H]2CC[C@]3(C)[C@H](C[C@H]4O[C@]45[C@@H]4C[C@@](C)(C=O)[C@@H](O)C[C@]4(C)[C@@H](O)C[C@]53C)[C@@]2(C)CC[C@@H]1O[C@@H]1OC[C@H](O[C@@H]2O[C@H](CO)[C@@H](O)[C@H](O)[C@H]2O)[C@H](O)[C@H]1O[C@@H]1O[C@H](CO)[C@@H](O)[C@H](O)[C@H]1O
- benzoyl-beta-D-glucoside (MNXM16237; chebi:141410), C13H16O7, charge 0, SMILES O=C(O[C@@H]1O[C@H](CO)[C@@H](O)[C@H](O)[C@H]1O)C1=CC=CC=C1

The same reaction in each source database:
- ModelSEED: benzenecarboxylic acid beta-D-glucose ester + des-acyl avenacin A = D-Glucose + avenacin A-2

Names: des-acyl avenacin A  acyltransferase

Source identifiers: ModelSEED rxn46595
MetaNetX MNXR196874
